Network analysis of drCDC-UNK proteins and their potential protein interactions

Organism: Plasmodium falciparum 3D7
Source: Malaria Parasite Metabolic Pathways (MPMP)

Proteins in the map:
- PF3D7_1432500: RNA methyltransferase, putative
- PF3D7_0715000: 4-nitrophenylphosphatase
- PF3D7_0109800: phenylalanyl-tRNA synthetase alpha subunit
- PF3D7_1027400
- PF3D7_0521700: ATP-dependent RNA helicase ddx1, putative
- PF3D7_1329000: DNA-directed RNA polymerase III subunit RPC1, putative
- PF3D7_1213700: DNA-directed RNA polymerases I, II, and III subunit RPABC3, putative
- PF3D7_0623600: splicing factor-like protein, putative
- PF3D7_0206600: DNA-directed RNA polymerase III subunit RPC10, putative
- PF3D7_1206600: DNA-directed RNA polymerase III subunit RPC2, putative
- PF3D7_1420000: splicing factor 3B subunit 4, putative
- PF3D7_1407100: rRNA 2'-O-methyltransferase fibrillarin, putative
- PF3D7_1364500: exosome complex component RRP45, putative
- PF3D7_1340100: exosome complex component RRP42, putative
- PF3D7_1358500
- PF3D7_1147500: protein farnesyltransferase subunit beta
- PF3D7_0723500
- PF3D7_1454000: RNA-binding protein, putative
- PF3D7_0208200
- PF3D7_0708300: EKC/KEOPS complex subunit BUD32
- PF3D7_1223500: conserved Plasmodium protein, unknown function
- PF3D7_1306900: U1 small nuclear ribonucleoprotein A, putative
- PF3D7_1361000: protein arginine N-methyltransferase 5, putative
- PF3D7_1349400: cytidine and deoxycytidylate deaminase, putative
- PF3D7_1005100: U3 small nucleolar RNA-associated protein 25, putative
- PF3D7_0311400
- PF3D7_0106700: small ribosomal subunit assembling AARP2 protein asparagine and aspartate rich protein 2
- PF3D7_1332800: eukaryotic translation initiation factor 6, putative
- PF3D7_0630900: ATP-dependent RNA helicase HAS1
- PF3D7_0610900: transcription elongation factor SPT5, putative
- PF3D7_1445900: ATP-dependent RNA helicase ddx17
- PF3D7_0721300
- PF3D7_1364800: DNA-directed RNA polymerases I, II, and III subunit RPABC1, putative
- PF3D7_1302700: ATP-dependent RNA helicase dhr1, putative
- PF3D7_0415500: nuclear cap-binding protein subunit 2, putative
- PF3D7_1241800
- PF3D7_0522800: pre-mRNA-splicing factor BUD31, putative
- PF3D7_0802300: periodic tryptophan protein 2, putative
- PF3D7_0612900: nucleolar GTP-binding protein 1, putative
- PF3D7_1412500: actin II
- PF3D7_0302000
- PF3D7_1354400
- PF3D7_1319300: tRNA (guanine(26)-n(2))-dimethyltransferase, putative
- PF3D7_0522300
- PF3D7_0811200: ER membrane protein complex subunit 1, putative
- PF3D7_1408600: 40S ribosomal protein S8e, putative
- PF3D7_1206200: eukaryotic translation initiation factor 3 subunit C, putative
- PF3D7_0814000: 60S ribosomal protein L13-2, putative
- PF3D7_0309600: 60S acidic ribosomal protein P2
- PF3D7_0319600
- PF3D7_0716800: eukaryotic translation initiation factor 3 subunit I, putative
- PF3D7_1124900: 60S ribosomal protein L35, putative
- PF3D7_1338300: elongation factor 1-gamma, putative
- PF3D7_1103100: 60S acidic ribosomal protein P1, putative
- PF3D7_0821700: 60S ribosomal protein L22, putative
- PF3D7_1323400: 60S ribosomal protein L23
- PF3D7_1309100: 60S ribosomal protein L24, putative
- PF3D7_1341300: 60S ribosomal protein L18-2, putative
- PF3D7_0710600: 60S ribosomal protein L34
- PF3D7_0728000: eukaryotic translation initiation factor 2 subunit alpha, putative
- PF3D7_0219200: 40S ribosomal protein S30
- PF3D7_1325000: U6 snRNA-associated Sm-like protein LSm6, putative
- PF3D7_1022400: serine/arginine-rich splicing factor 4
- PF3D7_0503300: serine/arginine-rich splicing factor 12
- PF3D7_0213100: protein SIS1
- PF3D7_1011700: DNA repair protein RAD23, putative
- PF3D7_1426200: protein arginine N-methyltransferase 1
- PF3D7_1037300: ADP, ATP carrier protein 1, aac1
- PF3D7_1216900: DNA-binding chaperone, putative
- PF3D7_1236100: clustered-asparagine-rich protein
- PF3D7_0826700: receptor for activated c kinase
- PF3D7_1248100: methyltransferase, putative
- PF3D7_1363200: bifunctional polynucleotide phosphatase/kinase
- PF3D7_1323100: 60S ribosomal protein L6, putative
- PF3D7_1317800: 40S ribosomal protein S19
- PF3D7_1424400: 60S ribosomal protein L7-3, putative
- PF3D7_1441200: 60S ribosomal protein L1, putative
- PF3D7_0520000
- PF3D7_1410600: eukaryotic translation initiation factor 2 subunit gamma, putative
- PF3D7_1461300: 40S ribosomal protein S28e, putative
- PF3D7_0304400
- PF3D7_1130200: 60S ribosomal protein P0
- PF3D7_1439100: DEAD/DEAH box helicase, putative
- PF3D7_0720000: exosome complex component CSL4, putative
- PF3D7_1428300: proliferation-associated protein 2g4, putative
- PF3D7_1422800: actin-related protein ARP4
- PF3D7_1127300: tRNA (guanine-N(7)-)-methyltransferase, putative
- PF3D7_1408100: plasmepsin III histo-aspartic protease
- PF3D7_1214400: ER membrane protein complex subunit 6, putative
- PF3D7_0723300: conserved Plasmodium protein, unknown function
- PF3D7_0217500: Calcium-dependent protein kinases; CDPK1
- PF3D7_1436600: cGMP-dependent protein kinase
- PF3D7_1234900: chch domain-containing protein, putative
- PF3D7_0717500: calcium-dependent protein kinase 4, CDPK4
- PF3D7_0321400: pseudo protein kinase 1, putative
- PF3D7_0802800: serine/threonine protein phosphatase 2B catalytic subunit A
- PF3D7_0528400
- PF3D7_1246400
- PF3D7_0405200
- PF3D7_0606200: ubiquitin-conjugating enzyme E2 PEX4, putative
- PF3D7_1472600: protein disulfide-isomerase
- PF3D7_0214600: serine/threonine protein kinase stk2, putative
- PF3D7_1246900
- PF3D7_0516600: translation initiation factor IF-2 sporozoite surface antigen MB2
- PF3D7_1205100: O-phosphoseryl-tRNA(Sec) selenium transferase, putative
- PF3D7_1140500
- PF3D7_0503600
- PF3D7_1211000
- PF3D7_1229800: myosin J
- PF3D7_0724900: kinesin-20, putative
- PF3D7_1023100: dynein heavy chain, putative
- PF3D7_1245100: kinesin-13, putative
- PF3D7_1329100: myosin F
- PF3D7_0111000
- PF3D7_0509200: leucine-rich repeat protein
- PF3D7_0806800: v-type proton atpase subunit a, putative
- PF3D7_0203000: repetitive organellar protein, putative
- PF3D7_0605300: erine/threonine protein kinase ark1
- PF3D7_0317500: kinesin-5
- PF3D7_1342600: myosin A
- PF3D7_0613900
- PF3D7_0319400: kinesin-8x
- PF3D7_0628300: choline/ethanolaminephosphotransferase, putative
- PF3D7_0308700: conserved Plasmodium protein, unknown function
- PF3D7_1466900
- PF3D7_1327500: conserved Plasmodium protein, unknown function
- PF3D7_1149000

Category: Biochemistry > Post-translational - Other protein modifications
